Organism: Mycobacterium ulcerans (strain Agy99)

Member: Trehalose-6-phosphate synthase, gene otsA (MUL_4052), UniProt A0PUT6, EC 2.4.1.15, 2.4.1.347
  ADP-alpha-D-glucose + D-glucose 6-phosphate = alpha,alpha-trehalose 6-phosphate + ADP + H(+) [RHEA:53880]
  CDP-alpha-D-glucose + D-glucose 6-phosphate = alpha,alpha-trehalose 6-phosphate + CDP + H(+) [RHEA:53884]
  GDP-alpha-D-glucose + D-glucose 6-phosphate = alpha,alpha-trehalose 6-phosphate + GDP + H(+) [RHEA:14605]
  TDP-alpha-D-glucose + D-glucose 6-phosphate = 5-methyl-UDP + alpha,alpha-trehalose 6-phosphate + H(+) [RHEA:53888]
  D-glucose 6-phosphate + UDP-alpha-D-glucose = alpha,alpha-trehalose 6-phosphate + UDP + H(+) [RHEA:18889]
  Evidence for the pathway: by similarity
Member: Trehalose-phosphate phosphatase, gene otsB (MUL_0921), UniProt A0PMI0, EC 3.1.3.12
  alpha,alpha-trehalose 6-phosphate + H2O = alpha,alpha-trehalose + phosphate [RHEA:23420]
  Cofactors: Mg(2+)

Pathway: trehalose biosynthesis (glycan biosynthesis) in Mycobacterium ulcerans (strain Agy99).
